Transcription factor: HIF1A (hypoxia inducible factor 1 subunit alpha)
Organism: Homo sapiens
Source: CollecTRI
Content: signed transcription factor to target gene interactions collected from curated and text-mined resources

Activated targets (182):
- ABCA1: ExTRI, NTNU curated; PMID 15922656, 19828131
- ABCB1: ExTRI, SIGNOR, TFactS, TRRUST; PMID 12067980, 17433259, 17452336, 19128456, 20099200
- ABCC9: GEREDB; PMID 20212266
- ACE: ExTRI, Pavlidis2021, TRRUST; PMID 19592460
- ACKR3 (atypical chemokine receptor 3): GEREDB; PMID 20869949
- ADIPOQ: ExTRI, GEREDB; PMID 18287886, 23255598
- ADM: ExTRI, TFactS; PMID 10847587, 15930287, 16533170, 9651380
- ADM2: ExTRI, GEREDB, NTNU curated; PMID 19684198
- AGT: ExTRI, NTNU curated; PMID 19211927
- AGTR1: TRRUST; PMID 15718424
- ALAS2: DoRothEA-A, ExTRI, HTRI, SIGNOR, TRRUST; PMID 21207956
- ALDOA: DoRothEA-A, ExTRI, SIGNOR, TFactS, TRRUST; PMID 19828020, 8089148, 8955077, 9748288
- ALOX5AP: ExTRI, GEREDB, TRRUST; PMID 18945963, 20194722, 20448047
- ANGPT2: ExTRI, GEREDB; PMID 12958144, 16338068, 19491109
- ANGPT4: GEREDB; PMID 12958144, 15198927
- APH1A: GEREDB, TFactS; PMID 16645044
- APLN: ExTRI, GEREDB; PMID 17878221, 18617693
- AQP4 (aquaporin 4): GEREDB; PMID 19429018
- AQP9: GEREDB; PMID 19429018
- AR: TRRUST; PMID 17426252, 21056661
- ARC: ExTRI, NTNU curated; PMID 22475487, 24344197
- ASS1: TRRUST; PMID 19934275
- ATP13A2 (ATPase cation transporting 13A2): ExTRI, Pavlidis2021; PMID 22288903
- ATRIP: Pavlidis2021; PMID 23454212
- BACE1: ExTRI, Pavlidis2021; PMID 17303576
- BAX: ExTRI, GEREDB, TRRUST; PMID 15706354, 17558861, 18366759, 24349374
- BIRC3: GEREDB; PMID 17043658
- BIRC5: ExTRI, NTNU curated; PMID 16847054, 19245702, 22925504, 23732337
- BMP4: ExTRI, GEREDB; PMID 19431154
- BNIP3: ExTRI, GEREDB, NTNU curated, Pavlidis2021, TFactS, TRRUST; PMID 10922063, 11550088, 11559532, 12879018, 17513511, 17848618, 19745228, 20332243, 20864819
- BNIP3L: DoRothEA-A, GEREDB; PMID 19828020, 20864819
- BTG2: ExTRI, NTNU curated; PMID 22116304
- CA9: DoRothEA-A, ExTRI, Pavlidis2021, TRRUST; PMID 11156414, 12154057, 12171890, 15184875, 15199132, 15833446, 16270297, 17486380, 19154183, 19238077, 19828020, 20127031 and 2 more
- CAPG: ExTRI, GEREDB, HTRI; PMID 19188659, 19637235
- CCL2: CytReg, DoRothEA-A, ExTRI, SIGNOR; PMID 17474992, 27271610
- CCL5: CytReg, ExTRI; PMID 19828633
- CCN1: ExTRI, GEREDB; PMID 21029732
- CCN2: ExTRI, Pavlidis2021, TRRUST; PMID 15315937, 17034590, 20450254, 23530034
- CCNA2: ExTRI, GEREDB; PMID 16399861, 19304911, 21029732
- CCND1: ExTRI, GEREDB, NTNU curated, TRRUST; PMID 15991006, 20179204, 20360945, 23455892
- CCR7: ExTRI, TRRUST; PMID 17178876, 19305150
- CD274: Pavlidis2021, SIGNOR; PMID 24778419, 27141364
- CDKN1A: ExTRI, NTNU curated; PMID 10559391, 15071503, 15190211, 20043814, 21362093
- CDKN1B: GEREDB; PMID 19342889, 19940121, 20138114
- CEACAM5: DoRothEA-A, ExTRI, HTRI, NTNU curated; PMID 17657737
- COL2A1 (collagen type II alpha 1 chain): GEREDB; PMID 19790048
- CTF1 (cardiotrophin 1): ExTRI, GEREDB, NTNU curated; PMID 16507596, 21771897
- CXCL8: CytReg, ExTRI; PMID 17082639, 17488804, 19491109, 21925595, 23144021
- CXCR1: ExTRI, GEREDB, Pavlidis2021; PMID 17533374
- CXCR2: ExTRI, GEREDB, Pavlidis2021; PMID 17533374
- CXCR4: ExTRI, GEREDB, NTNU curated, Pavlidis2021, TRRUST; PMID 16840440, 17075581, 17083723, 19212630, 19830694, 20007689, 20102637, 20869949, 21887463
- CYP19A1: Pavlidis2021; PMID 23566437
- DDIT4 (DNA damage inducible transcript 4): DoRothEA-A, GEREDB; PMID 17307335, 19828020, 20176937
- DLL4: TFactS; PMID 16204037
- E2F3: TRRUST; PMID 20308562
- EDN1: ExTRI, TRRUST; PMID 11278891, 11352889, 12023962, 17431122, 18411415, 19783678
- EDNRB: ExTRI, TRRUST; PMID 18411415, 19783678
- EGLN1: ExTRI, NTNU curated, Pavlidis2021, TRRUST; PMID 12839937, 15563275, 16157596, 18072750, 19628018, 20574527, 22075993, 22451659, 23487784, 24558194
- EGLN3: DoRothEA-A, ExTRI, Pavlidis2021, TRRUST; PMID 15156561, 15823097, 19828020, 20727020, 22555025
- EIF4EBP1: ExTRI, NTNU curated; PMID 23175522
- ENO1 (enolase 1): DoRothEA-A, GOA, TFactS, TRRUST; PMID 15459207, 19828020, 8955077
- EPAS1: ExTRI, GEREDB; PMID 16924414, 18174278, 19030186, 20513003
- EPO: DoRothEA-A, ExTRI, GEREDB, NTNU curated, Pavlidis2021, SIGNOR, TRRUST; PMID 10202154, 10207038, 10415537, 10477681, 10559391, 10837481, 11001829, 11707426, 11812905, 11914036, 11971899, 14741200 and 26 more
- EPOR: GEREDB; PMID 16373673
- ESR2: GEREDB; PMID 19303878
- F3: ExTRI, NTNU curated; PMID 16849552
- FAM162A: DoRothEA-A, Pavlidis2021, SIGNOR, TRRUST; PMID 15082785, 19828020
- FASN: NTNU curated; PMID 18281474
- FGF2: ExTRI, GEREDB, TRRUST; PMID 16399861, 17536272, 17942638, 19492421
- FOXM1: DoRothEA-A, ExTRI, HTRI, NTNU curated; PMID 19097132, 22831955
- FOXP3: GEREDB; PMID 18792019
- GAPDH: DoRothEA-A, ExTRI, GEREDB, NTNU curated, TFactS, TRRUST; PMID 11955624, 12193088, 15132953, 15967517, 19828020, 21338575
- GATA1: ExTRI, NTNU curated, Pavlidis2021; PMID 22050843
- GATA4: GEREDB; PMID 21055290
- GCK: ExTRI, GEREDB, TRRUST; PMID 14612449, 15134337
- GK: ExTRI, NTNU curated; PMID 14612449, 15134337
- GYS1: DoRothEA-A, Pavlidis2021; PMID 19828020, 20300197
- HBEGF: TRRUST; PMID 22641673
- HES1: ExTRI, Pavlidis2021; PMID 20010940, 28602625
- HK2: DoRothEA-A, ExTRI, NTNU curated; PMID 19689405, 19828020
- HMOX1: DoRothEA-A, ExTRI, GEREDB; PMID 10600883, 11356853, 11592948, 14970910, 15050899, 15805230, 17122584, 17389506, 17996129, 18799519, 19254160, 19828020 and 3 more
- HS2ST1: GEREDB; PMID 11956326
- HSD3B2: Pavlidis2021; PMID 18930903
- HSP90B1: DoRothEA-A, ExTRI, TFactS; PMID 15620698, 19828020
- HSPA1A: GEREDB; PMID 19962996
- HSPA4: ExTRI, HTRI, NTNU curated; PMID 14726529, 15794924, 18683594, 18844219, 20068160
- ID2: ExTRI, TFactS; PMID 11955624, 15252039
- IL10: GEREDB; PMID 15723200, 17504662
- IL1B: DoRothEA-A, ExTRI, SIGNOR; PMID 16504308, 17548584, 19490965, 20865400, 22964004, 24352507, 25750431
- IL20: GEREDB; PMID 19342680
- IL4: GEREDB; PMID 17548584
- IL6: ExTRI, GEREDB; PMID 15913932, 17548584, 18791496, 20003295, 21258402
- ITGA5: GEREDB; PMID 20097172
- ITGAM: ExTRI, NTNU curated; PMID 15902299
- ITGB2: ExTRI, GEREDB, TFactS, TRRUST; PMID 15235127, 20517715
- KCNJ8: GEREDB; PMID 20212266
- KDM2A: SIGNOR; PMID 32938217
- KDM2B: SIGNOR; PMID 32938217
- KDM3A: DoRothEA-A, ExTRI, SIGNOR; PMID 18538129, 19828020, 22318714, 32938217
- KDM4B: DoRothEA-A, SIGNOR; PMID 19828020, 20682797, 32938217
- KDM4C: SIGNOR; PMID 32938217
- KDM5A (lysine demethylase 5A): SIGNOR; PMID 32938217
- KDM5B: SIGNOR; PMID 32938217
- KDM5C: SIGNOR; PMID 32938217
- KDM6B: SIGNOR; PMID 32938217
- KDM7A: SIGNOR; PMID 32938217
- KDR: GEREDB, GOA; PMID 12209691, 17390008, 18797463, 19234766, 20089932, 26879375
- KITLG: CytReg, DoRothEA-A, ExTRI, HTRI; PMID 18339685
- KLK3: ExTRI, TFactS, TRRUST; PMID 17426252, 23884959
- LCT: GEREDB; PMID 11825065
- LDHA: DoRothEA-A, ExTRI, NTNU curated, Pavlidis2021, TFactS, TRRUST; PMID 15794924, 16319523, 19828020, 8089148, 8955077, 9632793, 9746763, 9748288
- LEP: ExTRI, NTNU curated, TRRUST; PMID 12215445, 17255327, 17653093, 18559540, 19080496
- LOX: DoRothEA-A, ExTRI, GEREDB, TRRUST; PMID 17685448, 18037992, 19828020, 20956321, 21239473
- MDK: GEREDB, TFactS; PMID 15197188
- MET: DoRothEA-A, ExTRI, HTRI, TRRUST; PMID 16099863, 17028975
- MICA: GEREDB, TRRUST; PMID 20566410, 21092233
- MIF: DoRothEA-A, GEREDB, TRRUST; PMID 16854377, 17998063, 19828020, 20606117, 20727156
- MIR210: ExTRI, GEREDB; PMID 18539147, 19782034, 20308562, 23148210
- MMP1: GEREDB; PMID 17335808, 18588890, 20102637
- MMP17 (matrix metallopeptidase 17): GEREDB; PMID 20019845
- MMP2: GEREDB, TRRUST; PMID 10712429, 16956360, 17332917, 17335808, 17357815, 18570733, 19285046, 19950212
- MMP9: GEREDB; PMID 19285046, 19950212, 20631454
- NDRG1: ExTRI, GEREDB; PMID 14729612, 22116304, 23526365
- NEDD9: ExTRI, GEREDB, NTNU curated; PMID 20442290
- NKX2-5: ExTRI, GEREDB; PMID 18303027, 21055290
- NKX3-1: GOA; PMID 21056661
- NOS2: ExTRI, GEREDB; PMID 10679484, 11325839, 12154035, 16306444, 16325051, 18339887, 20079239, 25156364, 9115299, 9486205
- NOX4: ExTRI, GEREDB; PMID 20427574
- NPPA: ExTRI, GEREDB; PMID 12413399
- NR4A1: ExTRI, TFactS, TRRUST; PMID 14729605
- NT5E: ExTRI, SIGNOR, TRRUST; PMID 12370277
- NTRK2: Pavlidis2021; PMID 17374610
- PDGFB: ExTRI, GEREDB; PMID 16136272
- PDK1: GEREDB, SIGNOR; PMID 16517405, 17855495, 18269201
- PFKFB4: DoRothEA-A, ExTRI, GEREDB, NTNU curated, TRRUST; PMID 15474002, 16025159, 16311927, 19828020, 21447827
- PFKL: TFactS; PMID 8089148
- PGK1: DoRothEA-A, ExTRI, SIGNOR, TFactS, TRRUST; PMID 15794924, 18024476, 19828020, 8089148
- PLAU: ExTRI, NTNU curated, TRRUST; PMID 14567996, 19490965
- PLAUR: ExTRI, GEREDB; PMID 16956360, 17335808, 17357815, 19177204
- PNMT: ExTRI, GEREDB; PMID 19220706
- POU5F1: ExTRI, NTNU curated; PMID 16510872
- PPFIA4: ExTRI, NTNU curated; PMID 20599943
- PRDX2: Pavlidis2021; PMID 26837221
- PRNP: ExTRI, NTNU curated; PMID 23131565
- PROX1: ExTRI, NTNU curated, Pavlidis2021; PMID 23395615
- PTGES: TRRUST; PMID 18050215
- PTGS2: DoRothEA-A, ExTRI, HTRI, NTNU curated; PMID 14507857, 16397226, 16818642, 19106818, 21149600, 23144021
- RGCC: GOA; PMID 19652095
- RORA: ExTRI, Pavlidis2021, TRRUST; PMID 14742449, 15270719
- S100A4 (S100 calcium binding protein A4): ExTRI, HTRI, NTNU curated; PMID 19637235
- S100A8: ExTRI, Pavlidis2021; PMID 22505354
- S100A9: ExTRI, Pavlidis2021; PMID 22505354
- SEMA4D: Pavlidis2021; PMID 19762474
- SERPINE1: DoRothEA-A, ExTRI, NTNU curated, TFactS, TRRUST; PMID 10590062, 11313255, 11877282, 12393531, 14567996, 14708599, 14978738, 15968405, 16778202, 17197388, 17384280, 17570486 and 11 more
- SETD2 (SET domain containing 2, histone lysine methyltransferase): TRRUST; PMID 18842833, 19091749
- SLC2A1 (solute carrier family 2 member 1): DoRothEA-A, ExTRI, TRRUST; PMID 11120745, 15525582, 15620252, 16025159, 17322369, 17426252, 17431122, 17486380, 18097583, 18268343, 19828020, 23661628
- SLC2A3: ExTRI, GEREDB; PMID 11943784, 15809491, 17442736, 17983831, 22104347, 23321477
- SLC34A1: GEREDB; PMID 17606764
- SLC8A1: ExTRI, NTNU curated; PMID 21613675
- SLC9A1: GEREDB; PMID 16766575
- SMAD4: GEREDB; PMID 21055290
- SNAI1 (snail family transcriptional repressor 1): ExTRI, NTNU curated; PMID 23496980, 23979441
- SOCS1: TRRUST; PMID 20003295
- SPP1: GEREDB; PMID 17848618, 19016748
- STC2: DoRothEA-A, ExTRI, IntAct, NTNU curated, SIGNOR; PMID 18394600, 19828020, 23746844
- TERT: ExTRI, TRRUST; PMID 15048086, 16961934, 17699105, 18754863
- TFRC: ExTRI, GEREDB, TFactS, TRRUST; PMID 10446187, 10446188, 10518614, 13679021, 16510596, 18519569, 23160040
- TGFB1: CytReg, ExTRI, GEREDB; PMID 15611046, 16896927, 17053163, 19211927, 21055290, 21057546, 21209004
- TIMP1: ExTRI, TFactS; PMID 10334664, 15048879
- TIMP2: TRRUST; PMID 17332917
- TNF: ExTRI, GEREDB; PMID 12479793, 15604270, 15925386, 16007254, 17451682, 17548584, 17884817, 19766100, 21386799, 22320863, 23085511, 23359428
- TNFSF13B: CytReg; PMID 28383556
- TP53 (tumor protein p53): ExTRI, GEREDB, TFactS; PMID 10469629, 11007955, 11696352, 12542982, 15629713, 15780936, 17236590, 17390008, 20706634, 9537326
- TWIST1: ExTRI, NTNU curated, TRRUST; PMID 18297062, 18635960, 21931630, 23623921
- VEGFA: DoRothEA-A, ExTRI, NTNU curated, SIGNOR, TFactS, TRRUST; PMID 10415537, 10477681, 10611972, 10640274, 10702253, 10837481, 10882714, 10987301, 11001829, 11007955, 11056102, 11191064 and 172 more
- VIM: GEREDB, TRRUST; PMID 16956360, 22295844
- VMP1: GOA; PMID 24983504
- VTCN1: Pavlidis2021; PMID 25725157
- WASF3: TRRUST; PMID 22581642
- WT1: ExTRI, GEREDB; PMID 12738801
- XPC: ExTRI, TRRUST; PMID 19934262
- ZNF217: TRRUST; PMID 21483406

Repressed targets (26):
- ACE2 (angiotensin converting enzyme 2): ExTRI, GEREDB, Pavlidis2021, TRRUST; PMID 19592460
- ANGPT1 (angiopoietin 1): GEREDB; PMID 18172819
- APC (APC regulator of Wnt signaling pathway): GEREDB; PMID 20844082
- APEX1 (apurinic/apyrimidinic endodeoxyribonuclease 1): ExTRI, TRRUST; PMID 14599768, 19101986, 19524065
- BID (BH3 interacting domain death agonist): TRRUST; PMID 15024076
- CD151 (CD151 molecule (Raph blood group)): GEREDB; PMID 19088010
- CDC25A (cell division cycle 25A): ExTRI, NTNU curated; PMID 17671423
- CDH1 (cadherin 1): GEREDB, TRRUST; PMID 16956360, 22295844
- CEBPA (CCAAT enhancer binding protein alpha): GEREDB; PMID 18381421, 18461556
- HIF1A (hypoxia inducible factor 1 subunit alpha): ExTRI, TRRUST; PMID 11359907, 11440977, 12370277, 12479793, 12586627, 12928580, 14744852, 15199132, 15342390, 15695372, 15780936, 15806152 and 51 more
- KCNA5 (potassium voltage-gated channel subfamily A member 5): GEREDB; PMID 16735674
- KDM1A (lysine demethylase 1A): SIGNOR; PMID 32938217
- LGALS1 (galectin 1): ExTRI, GEREDB; PMID 20525878, 21880716
- LIFR (LIF receptor subunit alpha): ExTRI, GEREDB; PMID 17360716
- MSH2 (mutS homolog 2): GEREDB; PMID 15780936
- MSH6 (mutS homolog 6): GEREDB; PMID 15780936, 18511603
- MYC (MYC proto-oncogene, bHLH transcription factor): ExTRI, GEREDB; PMID 15780936, 18616527, 19845622, 20404562, 21303984, 23059786
- NBN (nibrin): ExTRI, GEREDB; PMID 17024177
- NRP2 (neuropilin 2): ExTRI, NTNU curated; PMID 21610314
- RECK (reversion inducing cysteine rich protein with kazal motifs): ExTRI, Pavlidis2021, TRRUST; PMID 20080132, 20442303, 21468925
- SDHB (succinate dehydrogenase complex iron sulfur subunit B): ExTRI, TRRUST; PMID 17102089, 18252725
- SENP1 (SUMO specific peptidase 1): GEREDB; PMID 20841360
- SLC29A1 (solute carrier family 29 member 1 (Augustine blood group)): TRRUST; PMID 19853583
- SP1 (Sp1 transcription factor): ExTRI, GEREDB; PMID 15780936, 19934262
- SPRY2 (sprouty RTK signaling antagonist 2): Pavlidis2021; PMID 28196140
- TM9SF4 (transmembrane 9 superfamily member 4): SIGNOR; PMID 25961573

Targets with no sign in the literature, counted as activated by default (255):
- DDX3X: ExTRI; PMID 21448281
- TKTL1: ExTRI; PMID 20103683
- NMBR: ExTRI; PMID 24349381
- MAP3K11: ExTRI; PMID 22037464
- NAMPT: ExTRI, GEREDB; PMID 16828081, 16970912, 18669596
- TH: ExTRI; PMID 10849669, 18465225, 20043814, 20143408, 21835053
- NGB: ExTRI; PMID 22239089
- CD36: ExTRI; PMID 19640849
- PLAT: ExTRI; PMID 19490965
- PGAM1: DoRothEA-A; PMID 19828020
- CD24: ExTRI; PMID 22926560
- ARNT: ExTRI, TRRUST; PMID 12239177, 20440072
- BRCA1: ExTRI, NTNU curated; PMID 16543242
- PTGER1: ExTRI; PMID 19277991
- F2: ExTRI; PMID 12379645
- NCOR2: ExTRI; PMID 21343542
- ACAN: ExTRI; PMID 17442734, 19790048
- BCR: ExTRI; PMID 12393646
- TIGAR (TP53 induced glycolysis regulatory phosphatase): ExTRI; PMID 23591450
- PKM: DoRothEA-A; PMID 19828020
- IGF2: ExTRI; PMID 18563715
- HIPK2: ExTRI; PMID 19046997, 19128456, 19714248
- CITED2 (Cbp/p300 interacting transactivator with ED-rich tail 2): ExTRI; PMID 17022961, 17499866, 18158893
- GPER1: ExTRI; PMID 21266576
- PI3: ExTRI; PMID 24227191
- LPIN1 (lipin 1): ExTRI; PMID 22467849
- PRKG1: ExTRI; PMID 15315937, 23958427
- CDKN1C (cyclin dependent kinase inhibitor 1C): GEREDB; PMID 20138114
- GHR: ExTRI, NTNU curated; PMID 21386799
- ANGPTL4: GEREDB; PMID 12099716
- LRP1: ExTRI; PMID 21454812
- ITGB3: ExTRI; PMID 23640055
- TF: DoRothEA-A, ExTRI, GEREDB, NTNU curated; PMID 12393745, 19828020, 9242677
- SOD2: ExTRI; PMID 23958427
- NAA10: ExTRI; PMID 12464182
- ABL1: ExTRI; PMID 12393646
- PRPH2: ExTRI; PMID 20237864
- ERBB2: ExTRI; PMID 11359907
- COX4I1: GEREDB; PMID 17418790
- ERRFI1: DoRothEA-A; PMID 21447827
- FECH: ExTRI; PMID 15312748
- THBS1: GEREDB; PMID 18384112
- DEFB1: ExTRI; PMID 23462909
- SLC11A1 (solute carrier family 11 member 1): GEREDB; PMID 17606764
- MST1R: ExTRI; PMID 19307182
- ENO2: DoRothEA-A; PMID 19828020
- CHKA: ExTRI; PMID 18172309
- PPARA: TRRUST; PMID 14521756
- HGF: ExTRI; PMID 18979225
- RPSA: ExTRI; PMID 19123465
- DLD: ExTRI; PMID 16883594
- MAD1L1: ExTRI; PMID 23459071
- FLT1: ExTRI; PMID 15192019, 16601206
- SIM1: ExTRI; PMID 17826745
- HP: ExTRI; PMID 21224490
- SLC11A2: ExTRI; PMID 20945371
- GBE1: DoRothEA-A; PMID 19828020, 21447827
- ROS1: ExTRI; PMID 17942638, 23626778
- TCIRG1: ExTRI; PMID 10590062
- XIAP: ExTRI; PMID 16601206
- PRMT1: ExTRI; PMID 24451260
- GLB1: ExTRI; PMID 11825065
- INS: ExTRI; PMID 11457733, 14612449, 17878221, 18752464
- VEGFB: TRRUST; PMID 21731766
- TGFB3: CytReg, ExTRI, NTNU curated, TRRUST; PMID 10831118, 16611863
- CYBB: ExTRI; PMID 22399808
- CX3CR1: ExTRI; PMID 22952674
- CP: DoRothEA-A, ExTRI, NTNU curated; PMID 10777486, 19828020
- ANKRD37: DoRothEA-A, IntAct; PMID 19828020, 23746844
- IL11: ExTRI; PMID 23549086
- TWIST2: TRRUST; PMID 21931630
- MEN1: ExTRI; PMID 18754863
- PTK6: ExTRI; PMID 23928995
- SH3BP2: ExTRI; PMID 21738685
- MDM2: ExTRI; PMID 12606552, 15385570
- SDC1: ExTRI; PMID 19401393
- CD44: ExTRI; PMID 17178925
- S100A11: GEREDB; PMID 12815367
- MME: ExTRI; PMID 23138928
- PAK1: ExTRI; PMID 20001745
- TRIM63: ExTRI; PMID 19287494
- MXI1: GEREDB; PMID 17482131
- ARNT2: TRRUST; PMID 12239177
- NPM1: ExTRI; PMID 15310764
- MAPK1: ExTRI; PMID 17488804
- CASP3: ExTRI; PMID 17101276
- CCL4: ExTRI; PMID 20952681
- MUC3A: TRRUST; PMID 16823775
- GSN: ExTRI; PMID 19246681
- MIR17 (microRNA 17): ExTRI; PMID 23059786
- DNASE1 (deoxyribonuclease 1): ExTRI; PMID 19246681
- VASP: ExTRI; PMID 22320863
- PPARG: ExTRI, GEREDB; PMID 11879638, 18461556, 19490906
- TPO: ExTRI; PMID 15705785, 18473128
- EBP: ExTRI; PMID 18024476
- SLC2A4: ExTRI; PMID 18957617
- RBMS1: ExTRI; PMID 24100543
- FSHB: ExTRI; PMID 23404377
- ESRRG: ExTRI; PMID 21757507, 23050013
- MAPK14: ExTRI; PMID 24227191
- OCM2: ExTRI; PMID 16961934
- STAT3: ExTRI, TRRUST; PMID 20924113, 23991099
- PIK3CA: TRRUST; PMID 23060442
- CFTR: ExTRI; PMID 18779379
- PRDX3: ExTRI; PMID 25093297
- MMP15: ExTRI; PMID 21751260
- AVP: ExTRI, GEREDB; PMID 12691740, 16507742
- CTSD: GEREDB; PMID 16956360
- TLR4: ExTRI, NTNU curated; PMID 20002786
- GRIN1: ExTRI; PMID 19109507
- HMOX2: ExTRI; PMID 11592948
- RPS6KB1: ExTRI; PMID 19106818
- MMP3: GEREDB; PMID 18400834, 18588890
- ESR1 (estrogen receptor 1): ExTRI; PMID 21458421
- TLR2: DoRothEA-A, TRRUST; PMID 18159247, 19828020
- HIF3A: ExTRI, GEREDB; PMID 16126907, 16735674, 17355974, 19694616
- ABCC8: ExTRI; PMID 22086197
- MMUT: ExTRI; PMID 15780936
- CSF3 (colony stimulating factor 3): ExTRI; PMID 20404921
- HGFAC (HGF activator): ExTRI; PMID 18422749
- PPP1R3C (protein phosphatase 1 regulatory subunit 3C): DoRothEA-A, TRRUST; PMID 19828020, 20888814, 21447827
- FSCN1: ExTRI; PMID 24599125
- SLC22A5: ExTRI; PMID 21771897
- WSB1: ExTRI; PMID 23792163
- CAD: ExTRI; PMID 16155188
- PIK3C3: ExTRI; PMID 15806152, 15833446, 16618748, 16682453
- MLH1 (mutL homolog 1): GEREDB; PMID 18511603
- KCNMB1: ExTRI; PMID 22114151
- JUN: ExTRI; PMID 15794924
- HSP90AB1: ExTRI; PMID 8816435
- VEGFC: GEREDB; PMID 15713437, 17219968, 18630523
- TNNI3: ExTRI; PMID 18303027
- LGALS3: ExTRI; PMID 17592963
- CMA1: ExTRI; PMID 17474992
- POLM: GEREDB; PMID 17056006
- ANG: ExTRI, NTNU curated; PMID 18720385
- PSMC6: ExTRI; PMID 11007955
- CISH: ExTRI; PMID 16507742
- ATP5IF1: ExTRI; PMID 21412184
- AQP1: DoRothEA-A, ExTRI, HTRI; PMID 21612401, 9537326
- BCL2L1: GEREDB; PMID 17558861, 19211554
- PECAM1: ExTRI; PMID 22351759
- QSOX1: ExTRI; PMID 24008827
- SAT1 (spermidine/spermine N1-acetyltransferase 1): ExTRI; PMID 17875644
- TXN (thioredoxin): ExTRI; PMID 17220299, 20347035
- VLDLR: ExTRI; PMID 21670500, 21970364
- IGFBP3: ExTRI; PMID 21194482, 22415309
- TXN2: ExTRI; PMID 17220299
- WDR83: ExTRI; PMID 22555025
- AKT1: ExTRI; PMID 14726529, 15277220, 17220299, 17488804, 19144925
- AURKA (aurora kinase A): DoRothEA-A, ExTRI, HTRI, NTNU curated; PMID 18562694, 19828020
- RUNX1T1: ExTRI; PMID 17289019
- NR3C1: TRRUST; PMID 15699159
- PFKFB2: ExTRI; PMID 17143338
- THPO: ExTRI; PMID 18473128
- CYGB: ExTRI, GEREDB; PMID 15178412, 19203999
- TFF3: GEREDB; PMID 19076725
- HDAC2: GEREDB; PMID 19880520
- MAPK9: ExTRI; PMID 22910906
- TUBB3: ExTRI, TRRUST; PMID 18178340, 21176881
- CXCL6: CytReg; PMID 25323032
- IKBKB (inhibitor of nuclear factor kappa B kinase subunit beta): ExTRI; PMID 19766100
- SPHK1: DoRothEA-A, ExTRI; PMID 18055454, 19828020
- PROM1: ExTRI, GEREDB; PMID 19738050, 23840432
- HEY1: ExTRI; PMID 20010940
- GC: ExTRI; PMID 20547241
- TFF1: ExTRI; PMID 21194482
- PMAIP1: ExTRI, NTNU curated; PMID 18042711
- PTEN: ExTRI; PMID 18340011, 19648120
- HSF1: ExTRI; PMID 21455948
- BHLHE41: DoRothEA-A, ExTRI; PMID 12354771, 19828020
- CFC1: ExTRI; PMID 16601206
- MAT2A: ExTRI; PMID 21460102
- ATP7A (ATPase copper transporting alpha): ExTRI; PMID 15197188
- PARK7: ExTRI; PMID 19144925
- VHL: ExTRI, TRRUST; PMID 12205091, 15930297, 15962286, 16883594, 17140440, 17482131, 21887475, 22150821, 22396654, 23159849
- NDRG2: GEREDB; PMID 18209490
- PGF: ExTRI; PMID 18411415, 18945963, 20448047
- CD164: ExTRI; PMID 21999799
- PCK1: ExTRI; PMID 15907483
- HSPA1B: ExTRI; PMID 18844219, 19335985
- UTS2 (urotensin 2): ExTRI, GEREDB; PMID 20616367, 22399808
- ZNF267: ExTRI; PMID 21840307
- NPPB: ExTRI; PMID 16507742, 17822384
- CDH5: ExTRI; PMID 23645533
- APP: ExTRI; PMID 19123465
- PLG: ExTRI; PMID 19490965
- MT1A: ExTRI; PMID 18337454
- CREBBP: ExTRI; PMID 12542982, 15184875, 15342390, 15907483, 17452336, 19489936, 20547241
- ZNF667: ExTRI; PMID 24349374
- PFKFB1: ExTRI; PMID 17143338
- STC1: ExTRI; PMID 18652825, 19628018
- AFP: ExTRI; PMID 11861398
- RARB: ExTRI; PMID 21554977
- IGF2BP1 (insulin like growth factor 2 mRNA binding protein 1): ExTRI; PMID 23038779
- PIK3R1: ExTRI; PMID 11359907, 14726529, 15833446, 16618748, 16682453, 16982770, 20724477, 21835053
- PPP5C: DoRothEA-A; PMID 19828020
- FBLN5: ExTRI; PMID 21193390
- BSG: ExTRI; PMID 22678117
- ADORA2B: DoRothEA-A; PMID 19828020
- CITED1: ExTRI; PMID 20547241
- SOX9: ExTRI; PMID 16023419, 17913788, 20950722
- PEPD: ExTRI; PMID 17999410
- EGF: ExTRI; PMID 16399861
- KPNA7: ExTRI; PMID 20436213
- GAST (gastrin): ExTRI; PMID 22593272
- FURIN: ExTRI; PMID 15611046
- MCL1 (MCL1 apoptosis regulator, BCL2 family member): ExTRI; PMID 23216940
- SDC4 (syndecan 4): ExTRI; PMID 24558194
- AQP5: ExTRI; PMID 17108010
- G6PC1: ExTRI; PMID 19074414
- UCN3 (urocortin 3): GEREDB; PMID 20616367
- NEDD8: ExTRI; PMID 21193393
- MRC1: ExTRI; PMID 18511603
- CARM1: ExTRI; PMID 24451260
- LEPR: ExTRI; PMID 25130171
- UCP2 (uncoupling protein 2): ExTRI; PMID 15604415
- MATK: ExTRI; PMID 18172309
- HBB: GEREDB; PMID 9973316
- CHRNA3: ExTRI; PMID 18713836
- IGF1: ExTRI; PMID 15695372, 15930297, 15968405, 16682453
- SLC29A2: ExTRI; PMID 19105964
- RAC1: ExTRI; PMID 19132225, 20001745
- CDH13: DoRothEA-A; PMID 21447827
- RAPGEF3: ExTRI, NTNU curated; PMID 22474076
- MRGPRF (MAS related GPR family member F): ExTRI; PMID 16873253
- SRC: ExTRI; PMID 20127031
- PFKFB3: DoRothEA-A, ExTRI, TRRUST; PMID 11744734, 16025159, 16311927, 17143338, 19828020
- DIO3: ExTRI, NTNU curated; PMID 18259611
- SOST: ExTRI; PMID 23776575
- CXCL12: TRRUST; PMID 12384916
- PC: ExTRI; PMID 22787137
- PPP1R10: DoRothEA-A; PMID 19828020
- NFE2L2: ExTRI; PMID 24491031
- EIF4E: ExTRI; PMID 17220299
- ELN: ExTRI; PMID 21239473
- NOS1: Pavlidis2021; PMID 26458913
- GABRG2: ExTRI; PMID 19571379
- PDK3: GEREDB; PMID 18718909
- XPA (XPA, DNA damage recognition and repair factor): ExTRI; PMID 22467238
- HSP90AA1: ExTRI; PMID 14726529, 20068160
- GPR35: ExTRI; PMID 24095869
- MUC1: ExTRI, NTNU curated, TRRUST; PMID 19141292, 19549898, 22869720
- BCL2 (BCL2 apoptosis regulator): ExTRI; PMID 12205045, 20668552
- FN1: GEREDB; PMID 20677223
- IL17A: ExTRI; PMID 21871655
- RHO: ExTRI; PMID 12697836
- BHLHE40: DoRothEA-A; PMID 19828020, 21447827
- SPMAP2: ExTRI; PMID 22787137
- PDC: ExTRI; PMID 16790428, 18694926
- HDC: GEREDB; PMID 19266161
- TLR6: TRRUST; PMID 18159247
- EEF1A2 (eukaryotic translation elongation factor 1 alpha 2): ExTRI; PMID 18694926
- HIF1AN: ExTRI; PMID 19726677, 24421387
- ERCC2: ExTRI, GEREDB, TRRUST; PMID 19934262
